EC 2.1.1.159: theobromine synthase

Other names: monomethylxanthine methyltransferase; MXMT
Class: Transferases (EC 2.-.-.-) > Transferring one-carbon groups (EC 2.1.-.-) > Methyltransferases (EC 2.1.1.-)
Reaction catalysed:
- 7-methylxanthine + S-adenosyl-L-methionine = theobromine + S-adenosyl-L-homocysteine + H(+)
Rhea reactions: 7-methylxanthine + S-adenosyl-L-methionine = theobromine + S-adenosyl-L-homocysteine + H(+) (RHEA:24604)
Comments:
- Can also catalyze the conversion of paraxanthine into caffeine, although the paraxanthine pathway is considered to be a minor pathway for caffeine biosynthesis.
- This is the third enzyme in the caffeine biosynthesis pathway.
Cofactors recorded on its proteins: Mg(2+) (13)
Pathways recorded on its proteins:
- Alkaloid biosynthesis (12)

Swiss-Prot proteins (13 in 6 organisms):
- Camellia irrawadiensis (Burmese tea): ICS1 (Q2HXL9)
- Camellia ptilophylla (Cocoa tea): PCS1 (Q2HXI6), PCS2 (Q2HXI5)
- Camellia sinensis var. assamica (Assam tea) (Thea assamica): TBS (A0A6C0WX00)
- Coffea arabica (Arabian coffee): MXMT1 (Q9AVJ9), MXMT2 (Q84PP7)
- Coffea canephora (Robusta coffee): MXMT1 (Q4U5S1), MXMT2 (Q8RVM0)
- Theobroma cacao (Cacao) (Cocoa): BTS1 (A0A061FMF5), TCM_042578 (A0A061FKL9), TCM_042584 (A0A061FTC2), TCM_042580 (A0A061FLA2), TCM_042587 (A0A061FKM4)
